Gene list: KEMPEMA_EXP2_UP
Species: Arabidopsis thaliana
Database: PlantGSEA
Description: Stress-response genes preferentially expressed in experiment 2. (Table S1 PubmedID:17189325)
Collection: Literature

Genes (13):
AT1G59860, AT5G48570, AT2G29500, AT5G51440, AT5G37670, HSP18.2, BAG6, HSP70T-2, AT1G53540, AT1G54050, Hop3, ATHSP22.0, HSP17.6II
